MNXR206982: reaction in the MetaNetX namespace

Reaction: D-glyceraldehyde 3-phosphate (MNXM1372045) + D-sedoheptulose 7-phosphate (MNXM733314) = alpha-D-Ribose 5-phosphate (MNXM1560737) + D-xylulose 5-phosphate (MNXM186)
Mass and charge balanced.

The same reaction in each source database:
- VMH TKT1: D-xylulose 5-phosphate(2-) + alpha-D-Ribose 5-phosphate => Glyceraldehyde 3-phosphate + Sedoheptulose 7-phosphate
